(1S,2R,4R)-Neoiso-dihydrocarveol (cpd08254) in ModelSEED biochemistry

formula C10H18O, charge 0, mass 154.0; SMILES C=C(C)[C@@H]1CC[C@H](C)[C@H](O)C1; InChIKey KRCZYMFUWVJCLI-IVZWLZJFSA-N

Synonyms: (+)-isodihydrocarveol; (+)-neoisodihydrocarveol; (1R,2S,5R)-2-methyl-5-(prop-1-en-2-yl)cyclohexanol; (1R,2S,5R)-5-isopropenyl-2-methylcyclohexanol; (1S,2R,4R)-menth-8-en-2-ol; (1S,2R,4R)-neoisodihydrocarveol; (1S,2R,4R)-p-menth-8-en-2-ol; (1S,2S,4R)-menth-8-en-2-ol

KEGG C11400; MetaCyc CPD-10031; ChEBI 50232

Formed in:
- NADPH + (R)-(+)-Citronellal => NADP + H+ + (1S,2R,4R)-Neoiso-dihydrocarveol (rxn35794, EC 1.1.1.71)
- NADH + (R)-(+)-Citronellal => NAD + H+ + (1S,2R,4R)-Neoiso-dihydrocarveol (rxn35795, EC 1.1.1.71)
- NADPH + (S)-(-)-Citronellal => NADP + H+ + (1S,2R,4R)-Neoiso-dihydrocarveol (rxn35796, EC 1.1.1.71)
- NADH + (S)-(-)-Citronellal => NAD + H+ + (1S,2R,4R)-Neoiso-dihydrocarveol (rxn35797, EC 1.1.1.71)
- NADPH + Decanal => NADP + 3 H+ + (1S,2R,4R)-Neoiso-dihydrocarveol (rxn35798, EC 1.1.1.71)
- NADH + Decanal => NAD + 3 H+ + (1S,2R,4R)-Neoiso-dihydrocarveol (rxn35799, EC 1.1.1.71)
- NADPH + H+ + Geranial => NADP + (1S,2R,4R)-Neoiso-dihydrocarveol (rxn35800, EC 1.1.1.71)
- NADH + H+ + Geranial => NAD + (1S,2R,4R)-Neoiso-dihydrocarveol (rxn35801, EC 1.1.1.71)
Consumed in:
- (1S,2R,4R)-Neoiso-dihydrocarveol => 2 H+ + (1S,4R)-Iso-dihydrocarvone (rxn04250, EC 1.1.1.296)
- NADP + (1S,2R,4R)-Neoiso-dihydrocarveol => NADPH + H+ + 4-isopropylcyclohexenecarbaldehyde (rxn35792, EC 1.1.1.71)
- NAD + (1S,2R,4R)-Neoiso-dihydrocarveol => NADH + H+ + 4-isopropylcyclohexenecarbaldehyde (rxn35793, EC 1.1.1.71)
- NAD + (1S,2R,4R)-Neoiso-dihydrocarveol <=> NADH + H+ + (1S,4R)-Iso-dihydrocarvone (rxn39700)